RIM15 (SGD:S000001861)
Organism: Saccharomyces cerevisiae S288C
Type: Gene Ontology causal activity model

Annotated activities:
- RIM15 acts in positive regulation of transcription by RNA polymerase II (part of meiotic cell cycle) [PMID 9111339]
- RIM15 acts causally upstream of or within cellular response to oxidative stress [PMID 38539794]
- RIM15 acts causally upstream of or within cellular response to hydrogen peroxide [PMID 38539794]
- RIM15 acts in positive regulation of autophagy (part of cellular response to nitrogen starvation) [PMID 25660547]
- RIM15 acts in positive regulation of G1 to G0 transition [PMID 23273919]
- RIM15 acts in positive regulation of mitotic cell cycle phase transition (part of cellular response to heat) [PMID 23861665]
- RIM15 has protein kinase activity; input MSN2 [PMID 24140345]
- RIM15 has protein kinase activity; input RIM15 [PMID 9111339]
- RIM15 has protein kinase activity [PMID 16319894]
- RIM15 has protein serine/threonine kinase activity; input IGO2 [PMID 20471941]
- RIM15 has protein serine/threonine kinase activity; input IGO1 [PMID 20471941, PMID 23273919]
Other statements:
- RIM15 (located in cytoplasm) [PMID 14690612]
- RIM15 (located in nucleus) [PMID 14690612]